A KEGG ortholog group

[Diseases]
Deafness, autosomal dominant (H00604)
Deafness, autosomal recessive (H00605)
Bart-Pumphrey syndrome (H00706)
KID/HID syndrome (H00712)
Vohwinkel syndrome (H00714)
Palmoplantar keratoderma with deafness (H00716)

[Functional classification]
KEGG Orthology (KO) > Brite Hierarchies > Protein families: signaling and cellular processes > Transporters
Transporters > Other transporters > Pores ion channels

This ortholog is gap junction beta-2 protein.
KEGG ortholog K07621
Symbol: GJB2, CX26

[Genes in model organisms]
Homo sapiens (human): GJB2
Mus musculus (house mouse): Gjb2
Rattus norvegicus (rat): Gjb2
Danio rerio (zebrafish): gjb8

[Cross-references]
GO: 0005243
TC: 1.A.24.1.3

[References]
Lee SW et al. Transcriptional downregulation of gap-junction proteins blocks junctional communication in human mammary tumor cell lines. J Cell Biol 118:1213-21 (1992) PMID:1324944
